RHEA:39567: (11Z,14Z)-eicosadienoyl-CoA + 2 Fe(II)-[cytochrome b5] + O2 + 2 H(+) = (8Z,11Z,14Z)-eicosatrienoyl-CoA + 2 Fe(III)-[cytochrome b5] + 2 H2O

Left side:
- (11Z,14Z)-eicosadienoyl-CoA [(11Z,14Z)-icosadienoyl-CoA(4−)]: CHEBI:76410; formula C41H66N7O17P3S, charge -4; SMILES CCCCC/C=C\C/C=C\CCCCCCCCCC(=O)SCCNC(=O)CCNC(=O)[C@H](O)C(C)(C)COP(=O)([O-])OP(=O)([O-])OC[C@H]1O[C@@H](n2cnc3c(N)ncnc32)[C@H](O)[C@@H]1OP(=O)([O-])[O-]
- O2 [dioxygen]: CHEBI:15379; formula O2, charge 0; SMILES O=O
- 2 x Fe(II)-[cytochrome b5]: GENERIC:10438; reactive part Fe(2+) (CHEBI:29033)
- 2 x H(+) [hydron]: CHEBI:15378; formula H, charge 1; SMILES [H+]
Right side:
- (8Z,11Z,14Z)-eicosatrienoyl-CoA [(8Z,11Z,14Z)-icosatrienoyl-CoA(4−)]: CHEBI:74264; formula C41H64N7O17P3S, charge -4; SMILES CCCCC/C=C\C/C=C\C/C=C\CCCCCCC(=O)SCCNC(=O)CCNC(=O)[C@H](O)C(C)(C)COP(=O)([O-])OP(=O)([O-])OC[C@H]1O[C@@H](n2cnc3c(N)ncnc32)[C@H](O)[C@@H]1OP(=O)([O-])[O-]
- 2 x Fe(III)-[cytochrome b5]: GENERIC:10439; reactive part Fe(3+) (CHEBI:29034)
- 2 x H2O [water]: CHEBI:15377; formula H2O, charge 0; SMILES O
Reaction SMILES (left to right): CCCCC/C=C\C/C=C\CCCCCCCCCC(=O)SCCNC(=O)CCNC(=O)[C@H](O)C(C)(C)COP(=O)([O-])OP(=O)([O-])OC[C@H]1O[C@@H](N2C=NC3=C2N=CN=C3N)[C@H](O)[C@@H]1OP(=O)([O-])[O-].[Fe+2].[Fe+2].O=O.[H+].[H+]>>CCCCC/C=C\C/C=C\C/C=C\CCCCCCC(=O)SCCNC(=O)CCNC(=O)[C@H](O)C(C)(C)COP(=O)([O-])OP(=O)([O-])OC[C@H]1O[C@@H](N2C=NC3=C2N=CN=C3N)[C@H](O)[C@@H]1OP(=O)([O-])[O-].[Fe+3].[Fe+3].[H]O[H].[H]O[H]
Status: approved, chemically balanced.

Enzymes curated in Swiss-Prot (7 proteins, 7 organisms):
- Papio anubis (Olive baboon): FADS2, Acyl-CoA 6-desaturase (B8R1K0; physiological direction left-to-right; experimental; PMID:19202133)
- Bos taurus (Bovine): FADS2, Acyl-CoA 6-desaturase (A4FV48; physiological direction left-to-right; by similarity)
- Homo sapiens (Human): FADS2, Acyl-CoA 6-desaturase (O95864; physiological direction left-to-right; by similarity)
- Macaca fascicularis (Crab-eating macaque) (Cynomolgus monkey): FADS2, Acyl-CoA 6-desaturase (Q4R749; physiological direction left-to-right; by similarity)
- Mus musculus (Mouse): Fads2, Acyl-CoA 6-desaturase (Q9Z0R9; physiological direction left-to-right; by similarity)
- Pongo abelii (Sumatran orangutan) (Pongo pygmaeus abelii): FADS2, Acyl-CoA 6-desaturase (Q5REA7; physiological direction left-to-right; by similarity)
- Rattus norvegicus (Rat): Fads2, Acyl-CoA 6-desaturase (Q9Z122; physiological direction left-to-right; by similarity)

Literature: PMID:10328826, PMID:19202133
